Data on one enzyme class from the literature (BRENDA) (part 15 of 28)
Reaction: An aryl dialkyl phosphate + H2O = dialkyl phosphate + an aryl alcohol

kcat/KM (continued):
- 6 mM-1 s-1 for methyl paraoxon (25°C, pH 9, mutant enzyme E14K); Sulfolobus islandicus [Hiblot 2012a]
- 6.02 mM-1 s-1 for paraoxon (pH 8.0, 70°C, mutant enzyme Y97W/W263F); Saccharolobus solfataricus [Merone 2010]
- 6.2 mM-1 s-1 for 4-acetylphenyl propan-2-yl (S)-methylphosphonate (mutant enzyme G60A, in 50 mM CHES (pH 9.0), at 30°C); Homo sapiens [Tsai 2010]
- 6.21 mM-1 s-1 for malathion (wild type enzyme, in 50 mM HEPES buffer, pH 7.5, at pH, 25°C); Flavobacterium sp. [Schofield 2010]
- 6.42 mM-1 s-1 for dimethyl-paraoxon (pH 8.0, 25°C, recombinant mutant H115W/R192A); Homo sapiens [Aggarwal 2016]
- 6.5 mM-1 s-1 for diethyl paraoxon (recombinant enzyme, in 20 mM Tris-HCl buffer, pH 7.4, 1 mM CaCl2, temperature not specified in the publication); Homo sapiens [Valiyaveettil 2011b]
- 6.6 mM-1 s-1 for paraoxon (mutant H115W, pH 8.0, 25°C); Homo sapiens [Bajaj 2014]
- 6.67 mM-1 s-1 for dimethyl-paraoxon (pH 8.0, 25°C, recombinant mutants H115W); Homo sapiens [Aggarwal 2016]
- 6.7 mM-1 s-1 for SP-O-ethyl methylphosphonyl-3-cyano-7-hydroxy-4-methylcoumarin (mutant H115W, in 50 mM Tris buffer, 1 mM CaCl2, pH 8.0, 25°C); synthetic construct [Ashani 2010]
- 61 mM-1 s-1 for 4-acetylphenyl (R)-2-methylpropyl methylphosphonate (pH 9.0, 30°C, recombinant mutant I106C/F132V/H254Q/H257F); Brevundimonas diminuta [Bigley 2015]
- 617 mM-1 s-1 for RP-O-ethyl methylphosphonyl-3-cyano-7-hydroxy-4-methylcoumarin (wild-type, in 50 mM Tris buffer, 1 mM CaCl2, pH 8.0, 25°C); synthetic construct [Ashani 2010]
- 63.33 mM-1 s-1 for cyclohexyl methyl phenyl (R)-phosphate (pH 8.5, 30°C); Sphingobium sp. TCM1 [Bigley 2018]
- 63.5 mM-1 s-1 for diethyl 2-fluoro-4-nitrophenyl phosphate (pH and temperature not specified in the publication); Sphingobium sp. TCM1 [Bigley 2019]
- 6304 mM-1 s-1 for diethyl-paraoxon (pH 9.0, 30°C, recombinant mutant A80V/I106G/F132V/K185R/H254Q/H257Y/I274N); Brevundimonas diminuta [Bigley 2015]
- 64.54 mM-1 s-1 for diethyl phenyl phosphate (pH and temperature not specified in the publication); Sphingobium sp. TCM1 [Bigley 2019]
- 6786 mM-1 s-1 for diethyl-paraoxon (pH 9.0, 30°C, recombinant mutant I106C/F132V/H254Q/H257F/S308L); Brevundimonas diminuta [Bigley 2015]
- 7.14 mM-1 s-1 for paraoxon (25°C, 0.1% SDS, pH not specified in the publication); Sulfolobus islandicus [Hiblot 2012a]
- 7.3 mM-1 s-1 for diethyl paraoxon (in 20 mM Tris-HCl buffer, pH 7.4, 1 mM CaCl2, temperature not specified in the publication); Homo sapiens [Valiyaveettil 2011b]
- 7.6 mM-1 s-1 for dimethyl-paraoxon (pH 8.0, 25°C, recombinant mutant H115W/R192N); Homo sapiens [Aggarwal 2016]
- 73 mM-1 s-1 for 4-acetylphenyl 2-methylpropyl (S)-methylphosphonate (mutant enzyme H275Y/L303T, in 50 mM CHES (pH 9.0), at 30°C); Homo sapiens [Tsai 2010]
- 74.7 mM-1 s-1 for diethyl 2,4,6-trifluorophenyl phosphate (pH and temperature not specified in the publication); Sphingobium sp. TCM1 [Bigley 2019]
- 75 mM-1 s-1 for 4-acetylphenyl ethyl (R)-methylphosphonate (mutant enzyme S308G, in 50 mM CHES (pH 9.0), at 30°C); Homo sapiens [Tsai 2010]
- 760 mM-1 s-1 for 4-acetylphenyl 2-methylpropyl (R)-methylphosphonate (mutant enzyme G60A, in 50 mM CHES (pH 9.0), at 30°C); Homo sapiens [Tsai 2010]
- 767 mM-1 s-1 for RP-O-ethyl methylphosphonyl-3-cyano-7-hydroxy-4-methylcoumarin (mutant H115W, in 50 mM Tris buffer, 1 mM CaCl2, pH 8.0, 25°C); synthetic construct [Ashani 2010]
- 7736 mM-1 s-1 for diethyl-paraoxon (pH 9.0, 30°C, recombinant mutant H254Q/H257F); Brevundimonas diminuta [Bigley 2015]
- 78.31 mM-1 s-1 for diethyl 4-nitrophenyl phosphate (pH 8.5, 30°C); Sphingobium sp. TCM1 [Bigley 2018]
- 80.4 mM-1 s-1 for diethyl-paraoxon (recombinant enzyme mutant C258L/I261F/W263A, pH 8.5, 25°C, with 0.025% SDS); Saccharolobus solfataricus [Del Giudice 2016]
- 81.7 mM-1 s-1 for 4-acetylphenyl (R)-2-methylpropyl methylphosphonate (pH 9.0, 30°C, recombinant mutant I106G/F132V/H254Q/H257Y/A270V/L272M/I274N/S308L); Brevundimonas diminuta [Bigley 2015]
- 84.54 mM-1 s-1 for diethyl 2,6-difluoro-4-nitrophenyl phosphate (pH and temperature not specified in the publication); Sphingobium sp. TCM1 [Bigley 2019]
- 85 mM-1 s-1 for (S)-[2-[di(propan-2-yl)amino]ethyl] O,O-diethyl phosphorothioate (pH 9.0, 30°C, recombinant mutant I106C/F132V/H254Q/H257Y/A270V/L272M/I274N/S308L); Brevundimonas diminuta [Bigley 2015]
- 850 mM-1 s-1 for 4-acetylphenyl 2-methylpropyl (R)-methylphosphonate (wild type enzyme, in 50 mM CHES (pH 9.0), at 30°C); Homo sapiens [Tsai 2010]
- 8824 mM-1 s-1 for diethyl-paraoxon (pH 9.0, 30°C, recombinant mutant A80V/F132V/K185R/H254Q/H257Y/I274N); Brevundimonas diminuta [Bigley 2015]
- 883 mM-1 s-1 for RP-O-n-propyl methylphosphonyl-3-cyano-7-hydroxy-4-methylcoumarin (mutant H115W, in 50 mM Tris buffer, 1 mM CaCl2, pH 8.0, 25°C); synthetic construct [Ashani 2010]
- 883.3 mM-1 s-1 for 4-acetylphenyl (S)-2-methylpropyl methylphosphonate (pH 9.0, 30°C, recombinant mutant A80V/I106G/F132V/K185R/H254Q/H257Y/I274N/S308L); Brevundimonas diminuta [Bigley 2015]
- 9.01 mM-1 s-1 for paraoxon (pH 8.0, 70°C, mutant enzyme Y97W); Saccharolobus solfataricus [Merone 2010]
- 9.3 mM-1 s-1 for 4-acetylphenyl (S)-2-methylpropyl methylphosphonate (pH 9.0, 30°C, recombinant mutant F132V/H254Q/H257F/S308L); Brevundimonas diminuta [Bigley 2015]
- 9.43 mM-1 s-1 for (1E)-but-1-en-1-yl dibutyl phosphate (pH 9.0, 25°C); Sphingobium sp. TCM1 [Bigley 2019]
- 9.5 mM-1 s-1 for 4-acetylphenyl 2-methylpropyl (S)-methylphosphonate (mutant enzyme S308G, in 50 mM CHES (pH 9.0), at 30°C); Homo sapiens [Tsai 2010]
- 933 mM-1 s-1 for RP-O-n-propyl methylphosphonyl-3-cyano-7-hydroxy-4-methylcoumarin (wild-type, in 50 mM Tris buffer, 1 mM CaCl2, pH 8.0, 25°C); synthetic construct [Ashani 2010]
- 94.1 mM-1 s-1 for 4-acetylphenyl (R)-2-methylpropyl methylphosphonate (pH 9.0, 30°C, recombinant mutant A80V/F132V/K185R/H254Q/H257Y/I274N); Brevundimonas diminuta [Bigley 2015]
- 97.5 mM-1 s-1 for diethyl-paraoxon (recombinant enzyme mutant C258L/I261F/W263A, pH 8.5, 65°C, with 0.025% SDS); Saccharolobus solfataricus [Del Giudice 2016]
- 97.6 mM-1 s-1 for diethyl 4-chlorophenyl phosphate (pH and temperature not specified in the publication); Sphingobium sp. TCM1 [Bigley 2019]
- 9722 mM-1 s-1 for diethyl-paraoxon (pH 9.0, 30°C, recombinant mutant A80V/I106C/F132V/K185R/H254Q/H257Y/I274N); Brevundimonas diminuta [Bigley 2015]
- 9818 mM-1 s-1 for diethyl-paraoxon (pH 9.0, 30°C, recombinant mutant F132V/H254Q/H257F); Brevundimonas diminuta [Bigley 2015]

Specific activity:
- His6-tagged organophosphate hydrolase fused with alpha-helical leucine zipper domains and unstructured soluble linker domains shows specific activities from 1.6-2.2 units for paraoxon, 0.61-1.3 units for parathion and 0.011-0.036 units for ethyl parathion (one unit is defined as mol of substrate per mol enzyme per second), in 50 mM carbonate buffer (pH 10.5), at 25°C; Flavobacterium sp. [Lu 2010]
- activity in wild-type strain WCP904 and of purified recombinant enzyme with different organophosphorus pesticides, overview; Latilactobacillus sakei [Haque 2018]
- assay method evaluation of analogues with fluorescent leaving groups for screening and selection of the enzyme that efficiently hydrolyzes organophosphorus nerve agents, overview; Homo sapiens, Brevundimonas diminuta [Briseno-Roa 2006]
- enzyme activity in individuals of both sexes and different age, overview; Homo sapiens [Saruhan 2007]
- new enzymatic tests are developed that detect total PON1 levels, irrespective of high-density lipoprotein status and R/Q polymorphism, as well as the degree of catalytic stimulation and increased stability that follows tight binding of PON1 to HDLapoA-I. The tests are based on measuring total PON1 levels with a fluorogenic phosphotriester, measuring the lipolactonase activity with a chromogenic lactone, and assaying the chelator-mediated inactivation rate of the enzyme. The latter two are affected by tight binding of high-density lipoprotein and thereby derive the levels of the serum PON1-HDL complex. The new tests are demonstrated with a group of healthy individuals and show that the levels of PON1-HDL vary by a factor of 12; Homo sapiens [Gaidukov 2007]
- relative rates of hydrolysis for several substrates; Homo sapiens [Mackness 1991]
- specific activity of five enzyme fractions determined with paraoxon, diazoxon or chlorpyrifos-oxon; Ovis aries [Mackness 1988]
- 0.000008 µmol/min/mg (wild type enzyme, using malathion as substrate, in 50 mM HEPES buffer, pH 7.5, at pH, 25°C); Flavobacterium sp. [Schofield 2010]
- 0.00015 µmol/min/mg (wild type enzyme, using demeton-S methyl as substrate, in 50 mM HEPES buffer, pH 7.5, at pH, 25°C); Flavobacterium sp. [Schofield 2010]
- 0.00019 µmol/min/mg (mutant enzyme A80V/F132C/K185R/D208G/H257W/I274N/R319S, using malathion as substrate, in 50 mM HEPES buffer, pH 7.5, at pH, 25°C); Flavobacterium sp. [Schofield 2010]
- 0.00022 µmol/min/mg (mutant enzyme A80V/K185R/D208G/H257W/I274N/R319S, using malathion as substrate, in 50 mM HEPES buffer, pH 7.5, at pH, 25°C); Flavobacterium sp. [Schofield 2010]
- 0.00042 µmol/min/mg (purified recombinant enzyme, substrate paraoxon); Saccharolobus solfataricus [Merone 2005]
- 0.00045 µmol/min/mg (mutant enzyme A80V/F132D/K185R/D208G/H257W/I274N/R319S, using malathion as substrate, in 50 mM HEPES buffer, pH 7.5, at pH, 25°C); Flavobacterium sp. [Schofield 2010]
- 0.00048 µmol/min/mg (mutant enzyme A80V/K185R/D208G/I274N/R319S, using malathion as substrate, in 50 mM HEPES buffer, pH 7.5, at pH, 25°C); Flavobacterium sp. [Schofield 2010]
- 0.00075 µmol/min/mg (mutant enzyme A80V/I106V/F132D/K185R/D208G/H257W/I274N/R319S, using malathion as substrate, in 50 mM HEPES buffer, pH 7.5, at pH, 25°C); Flavobacterium sp. [Schofield 2010]
- 0.0012 µmol/min/mg (wild type enzyme from crude extract, using paraoxon as substrate); Homo sapiens [Kanamori-Kataoka 2009]
- 0.0013 µmol/min/mg (mutant enzyme Q192R from crude extract, using paraoxon as substrate); Homo sapiens [Kanamori-Kataoka 2009]
- 0.00151 µmol/min/mg (mutant enzyme A80V/K185R/D208G/I274N/R319S, using demeton-S methyl as substrate, in 50 mM HEPES buffer, pH 7.5, at pH, 25°C); Flavobacterium sp. [Schofield 2010]
- 0.0022 µmol/min/mg (purified recombinant enzyme, substrate methyl paraoxon); Saccharolobus solfataricus [Merone 2005]
- 0.00414 µmol/min/mg (mutant enzyme A80V/I106V/F132D/K185R/D208G/H257W/I274N/S308L/R319S, using malathion as substrate, in 50 mM HEPES buffer, pH 7.5, at pH, 25°C); Flavobacterium sp. [Schofield 2010]
- 0.00429 µmol/min/mg (mutant enzyme G60V/A80V/I106V/F132D/K185R/D208G/H257W/I274N/F306V/R319S, using demeton-S methyl as substrate, in 50 mM HEPES buffer, pH 7.5, at pH, 25°C); Flavobacterium sp. [Schofield 2010]
- 0.00472 µmol/min/mg (mutant enzyme G60V/A80V/I106V/F132D/K185R/D208G/H257W/I274N/R319S, using demeton-S methyl as substrate, in 50 mM HEPES buffer, pH 7.5, at pH, 25°C); Flavobacterium sp. [Schofield 2010]
- 0.00509 µmol/min/mg (mutant enzyme A80V/K185R/D208G/H257W/I274N/R319S, using demeton-S methyl as substrate, in 50 mM HEPES buffer, pH 7.5, at pH, 25°C); Flavobacterium sp. [Schofield 2010]
- 0.00617 µmol/min/mg (mutant enzyme G60V/A80V/I106V/F132D/K185R/D208G/H257W/I274N/R319S, using malathion as substrate, in 50 mM HEPES buffer, pH 7.5, at pH, 25°C); Flavobacterium sp. [Schofield 2010]
- 0.007 µmol/min/mg (mutant enzyme A80V/I106V/F132D/K185R/D208G/H257W/I274N/R319S, using VX as substrate, in 10 mM N-Tris (hydroxymethyl-3-amino propanesulfonic acid), pH 8.0 , at 25°C); Flavobacterium sp. [Schofield 2010]
- 0.00711 µmol/min/mg (crude enzyme, at pH 8.0, 37°C); Bos taurus [Arslan 2012]
- 0.01159 µmol/min/mg (mutant enzyme A80V/I106V/F132D/K185R/D208G/H257W/I274N/S308L/R319S, using demeton-S methyl as substrate, in 50 mM HEPES buffer, pH 7.5, at pH, 25°C); Flavobacterium sp. [Schofield 2010]
- 0.01404 µmol/min/mg (mutant enzyme A80V/I106V/F132D/K185R/D208G/H257W/I274N/R319S, using demeton-S methyl as substrate, in 50 mM HEPES buffer, pH 7.5, at pH, 25°C); Flavobacterium sp. [Schofield 2010]
- 0.01511 µmol/min/mg (mutant enzyme G60V/A80V/I106V/F132D/K185R/D208G/H257W/I274N/F306V/R319S, using malathion as substrate, in 50 mM HEPES buffer, pH 7.5, at pH, 25°C); Flavobacterium sp. [Schofield 2010]
- 0.0194 µmol/min/mg (mutant enzyme A80V/F132D/K185R/D208G/H257W/I274N/R319S, using demeton-S methyl as substrate, in 50 mM HEPES buffer, pH 7.5, at pH, 25°C); Flavobacterium sp. [Schofield 2010]
- 0.02677 µmol/min/mg (mutant enzyme A80V/F132C/K185R/D208G/H257W/I274N/R319S, using demeton-S methyl as substrate, in 50 mM HEPES buffer, pH 7.5, at pH, 25°C); Flavobacterium sp. [Schofield 2010]
- 0.0803 µmol/min/mg (mutant enzyme A80V/I106V/F132D/K185R/D208G/H257W/I274N/R319S, using VX as substrate, in 10 mM N-Tris (hydroxymethyl-3-amino propanesulfonic acid), pH 8.0 , at 25°C); Flavobacterium sp. [Schofield 2010]
- 0.083 µmol/min/mg (substrate O-ethyl-S-(2-diisopropylaminoethyl)methylphosphonothiolate, pH 8.0, 25°C, enzyme mutant C23 administered in guinea pigs in vivo); Brevundimonas diminuta [Ashani 2016]
- 0.097 µmol/min/mg (wild type enzyme, using VX as substrate, in 10 mM N-Tris (hydroxymethyl-3-amino propanesulfonic acid), pH 8.0 , at 25°C); Flavobacterium sp. [Schofield 2010]
- 0.1 µmol/min/mg (about, wild-type enzyme, substrate chlorpyrifos); Escherichia coli K-12 [Cho 2004]
- 0.15 µmol/min/mg (purified recombinant PON1 wild-type enzyme, pH 10.5, 25°C, substrate diethyl-paraoxon); Homo sapiens [Yun 2017]
- 0.18 µmol/min/mg (purified recombinant PON1-hFc fusion enzyme, pH 10.5, 25°C, substrate diethyl-paraoxon); Homo sapiens [Yun 2017]
- 0.205 µmol/min/mg (pH 8.5, 25°C, substrate: paraoxon, purified recombinant enzyme); Homo sapiens [Draganov 2005]
- 0.344 µmol/min/mg (crude enzyme, pH 8.0, 37°C); Scyliorhinus canicula [Sayin 2012]
- 0.391 µmol/min/mg; Homo sapiens [Nguyen 2009]
- 0.42 µmol/min/mg (purified recombinant enzyme mutant W263F, pH 8.5, 65°C, substrate diethyl-paraoxon); Saccharolobus solfataricus [Del Giudice 2016]
- 0.567 µmol/min/mg (substrate cyclosarin, pH 8.0, 25°C, enzyme administered in guinea pigs in vivo); Brevundimonas diminuta [Ashani 2016]
- 0.611 µmol/min/mg (using paraoxin as substrate (paraoxonase activity of PON1), at 25°C); Homo sapiens [Pasca 2010]
- 0.85 µmol/min/mg (plasma, at 37°C); Homo sapiens [Samra 2010]
- 0.94 µmol/min/mg (mutant enzyme Q192R after 1018fold purification, using paraoxon as substrate); Homo sapiens [Kanamori-Kataoka 2009]
- 0.962 µmol/min/mg (purified enzyme from phenotype A blood plasma); Homo sapiens [Gan 1991]
- 1 µmol/min/mg (about, genetic variants A1030 and A1467, substrate chlorpyrifos); Escherichia coli K-12 [Cho 2004]
- 1.21 µmol/min/mg (wild type enzyme after 1018fold purification, using paraoxon as substrate); Homo sapiens [Kanamori-Kataoka 2009]
- 1.4 µmol/min/mg (substrate cyclosarin, pH 8.0, 37°C, enzyme administered in guinea pigs in vivo); Brevundimonas diminuta [Ashani 2016]
- 1.76 µmol/min/mg (Q192 isoenzyme, serum, pH 8 at 37°C, in Tris-base buffer); Homo sapiens [Gencer 2009]
- 1.88 µmol/min/mg (isozyme 192Q, crude enzyme, using paraoxon as substrate, in 100 mM Tris-HCl (pH 8.5), 1 mM CaCl2, 37°C); Homo sapiens [Bayrak 2011]
- 1.94 µmol/min/mg (pH 8.5, 25°C, substrate: paraoxon, purified recombinant enzyme); Homo sapiens [Draganov 2005]
- 10.5 µmol/min/mg (pH 8.5, 70°C); Saccharolobus solfataricus [Restaino 2017]
- 10.78 µmol/min/mg (enzyme of breed Swiss Black, pH 8.0, 25°C); Bos taurus [Erzengin 2014]
- 113 µmol/min/mg (pH 8.5, 25°C, substrate: diazoxon, purified recombinant enzyme); Homo sapiens [Draganov 2005]
- 1168 µmol/min/mg (isozyme 192R, crude enzyme, using paraoxon as substrate, in 100 mM Tris-HCl (pH 8.5), 1 mM CaCl2, 37°C); Homo sapiens [Bayrak 2011]
- 12.03 µmol/min/mg (substrate paraoxon, wild-type enzyme, pH and temperature not specified in the publication); Sulfolobus acidocaldarius [Restaino 2018]
- 12.3 µmol/min/mg (substrate: paraoxon, pH 8.5, 70°C, Mn2+-containing enzyme); Sulfolobus acidocaldarius [Porzio 2013]
- 12.8 µmol/min/mg (purified recombinant enzyme mutant W263F, pH 8.5, 65°C, substrate diethyl-paraoxon); Saccharolobus solfataricus [Del Giudice 2016]
- 12.84 µmol/min/mg (after 37.3fold purification, pH 8.0, 37°C); Scyliorhinus canicula [Sayin 2012]
- 122.6 µmol/min/mg (substrate paraoxon, enzyme mutant C258L/I261F/W263A, pH and temperature not specified in the publication); Saccharolobus solfataricus [Restaino 2018]
- 123.6 µmol/min/mg (purified recombinant enzyme mutant C258L/I261F/W263A, pH 8.5, 65°C, substrate diethyl-paraoxon); Saccharolobus solfataricus [Del Giudice 2016]
- 1370 µmol/min/mg (37°C, pH 8.5); Rattus norvegicus [Rodrigo 1997]
- 14.92 µmol/min/mg (after 1690fold purification, at pH 8.0, 37°C); Bos taurus [Arslan 2012]
- 168 µmol/min/mg (recombinant enzyme in presence of Co2+); Agrobacterium tumefaciens [Jackson 2006]
- 1730 µmol/min/mg (purified serum enzyme); Homo sapiens [Sinan 2006b]
- 2.5 µmol/min/mg (mutant enzyme G60V/A80V/I106V/F132D/K185R/D208G/H257W/I274N/F306V/R319S, using VX as substrate, in 10 mM N-Tris (hydroxymethyl-3-amino propanesulfonic acid), pH 8.0 , at 25°C); Flavobacterium sp. [Schofield 2010]
- 2109 µmol/min/mg (Q192 isoenzyme, 901fold purified, pH 8 at 37°C, in Tris-base buffer); Homo sapiens [Gencer 2009]
- 22.4 µmol/min/mg (enzyme of breed Montofon, pH 8.0, 25°C); Bos taurus [Erzengin 2014]
- 227.3 µmol/min/mg (pH 8.0, 37°C); Homo sapiens [Sinan 2006a]
- 27 µmol/min/mg (about, genetic variant B1368, substrate chlorpyrifos); Escherichia coli K-12 [Cho 2004]
- 27 µmol/min/mg (enzyme of breed Holstein, pH 8.0, 25°C); Bos taurus [Erzengin 2014]
- 288 µmol/min/mg (pH 8.0, 37°C); Bos taurus [Dedeoglu 2014]
- 3221 µmol/min/mg (isozyme 192R, after 742fold purification, using paraoxon as substrate, in 100 mM Tris-HCl (pH 8.5), 1 mM CaCl2, 37°C); Homo sapiens [Bayrak 2011]
- 33 µmol/min/mg (substrate ethyl parathion); Pimelobacter simplex [Mulbry 2000]
- 3333 µmol/min/mg (R192 isoenzyme, 453fold purified, pH 8 at 37°C, in Tris-base buffer); Homo sapiens [Gencer 2009]
- 34 µmol/min/mg (recombinant enzyme in absence of Co2+); Agrobacterium tumefaciens [Jackson 2006]
- 35 µmol/min/mg (about, genetic variant B3561, substrate chlorpyrifos); Escherichia coli K-12 [Cho 2004]
- 3840 µmol/min/mg (in 50 mM glycine/NaOH, pH 10.5, 1 mM CaCl2, at 25°C); Homo sapiens [Ekinci 2009]
- 4.17 µmol/min/mg; Oryctolagus cuniculus [Furlong 1991]
- 4.34 µmol/min/mg (isozyme 192Q, after 589.7fold purification, using paraoxon as substrate, in 100 mM Tris-HCl (pH 8.5), 1 mM CaCl2, 37°C); Homo sapiens [Bayrak 2011]
- 40.9 µmol/min/mg (pH 8.5, 25°C, substrate: chlorpyrifos oxon, purified recombinant enzyme); Homo sapiens [Draganov 2005]
- 429 µmol/min/mg; Mus musculus [Huang 1994]
- 438.2 µmol/min/mg (515fold purified enzyme, at 37°C); Homo sapiens [Samra 2010]
- 465 µmol/min/mg (recombinant enzyme after 90fold purification); Homo sapiens [Stevens 2008]
- 5 µmol/min/mg (about, genetic variant B2136, substrate chlorpyrifos); Escherichia coli K-12 [Cho 2004]
- 5.15 µmol/min/mg (recombinant enzyme from crude cell extract); Homo sapiens [Stevens 2008]
- 5.21 µmol/min/mg (R192 isoenzyme, serum, pH 8 at 37°C, in Tris-base buffer); Homo sapiens [Gencer 2009]
- 53.8 µmol/min/mg (purified recombinant His-tagged mature enzyme); Plesiomonas sp. [Fu 2004]
- 6.64 µmol/min/mg (purified enzyme from phenotype A blood plasma); Homo sapiens [Gan 1991]
- 76.3 µmol/min/mg (purified enzyme, substrate 4-nitrophenyl phosphate at pH 7.0 and 25°C); Purpureocillium lilacinum [Liu 2004]
- 8310 µmol/min/mg (substrate methyl paraoxon, 30°C, pH 8.0); Platynota idaeusalis [Devorshak 2001]

Function:
- active site residues are Y99, L228, F229 and W263. Structure-activity analysis of wild-type and mutant enzymes, overview; Saccharolobus solfataricus [Jacquet 2017]
- analysis of the hydrogen bonding of the catalytic triad, mechanism by which Asp137 confers catalytic activity to enzyme LcalphaE7. In LcalphaE7 Gly137Asp:OP, the only other residues that sampled alternative conformations with significant frequency are Met308 and Phe309, which are adjacent to Asp137. These residues are in different conformations in the structure of the Gly137Asp variant relative to the wild-type enzyme; Lucilia cuprina [Mabbitt 2016]
- enzyme PON1 is a six-bladed beta-propeller with a flexible loop (residues 70-81) covering the active site. This loop contains a functionally critical Tyr at position 71, mutational analysis of the role of Y71 in PON1's lactonase and organophosphatase activities. The side chain of Y71 is highly mobile and has been shown to adopt various conformational substrates that have been suggested to differentially affect PON1's native and promiscuous functions. Residue Y71 does not play an active role in PON1's lactonase activity in general, and specifically not on the HDL-induced simulation. Molecular dynamics simulations of PON1, e.g. using crystal structure of RePON1 in complex with the inhibitor 2-hydroxyquinoline (2HQ) and obtained at pH 6.5 (PDB ID 3SRG). In the wild-type enzyme Y71 forms a hydrogen-bonding interaction with the side chain of D183, which is itself part of a hydrogen-bonding network that leads from N168 on the catalytic Ca2+ ion to the outer periphery of the protein. D183 is central to this hydrogen-bonding network, as in addition to the hydrogen bond it forms with the side chain of Y71, it also forms hydrogen-bonding interactions with the side chains of S166, N168, and H184, the backbone carbonyl group of S166, and an active site water molecule. Therefore, D183 acts as an anchor, keeping this hydrogen-bonding network together. Active site hydrophobicity and the role of the active site loop in determining substrate selectivity, active site structure, structure-function relationship, overview; Oryctolagus cuniculus [Blaha-Nelson 2017]
- enzyme homology modeling and molecular dynamics simulations, overview. The active site contains two divalent metal ions essential for its catalytic activity and also 6 amino acids, including four histidine, one aspartic acid and one lysine. Disulfide bridge confirmation in the enzyme structure; Brevundimonas diminuta [Farnoosh 2016]
- enzyme struture homology modelling, overview; Homo sapiens [Aggarwal 2016]
- enzyme three-dimensional structure homology model is used for interaction analysis in silico predictions of biopolymer transport protein ExbD with enzyme OPH, protein-protein docking studies on different variants of OPH and ExbD, overview. Residues R91 and R96 of OPH do contribute to interactions with recombinant N-terminally His6-tagged ExbD. Formation of a four-component Ton complex due to OPH interactions with proton motive force (ExbB/ExbD) and energy harvesting (TonB) components; Sphingobium fuliginis [Gudla 2019]
- h-PON1 is a polymorphic enzyme. Molecular docking analysis, homology modelling, overview; Homo sapiens [Tripathy 2017]
- identification of the OPH interactome using purified native wild-type enzyme. Protein-protein interactions study using the bacterial two-hybrid system; Brevundimonas diminuta [Parthasarathy 2016]
- protective ratio in mice pretreated i.v. with catalytic scavengers and challenged i.v. with tabun, paraoxon, O,O-diethyl fluorophosphate, and the cyclosarin surrogate, Sp-CMP, pH 8.0, 25°C or 38°C; Pseudomonas sp. [Ashani 2016]
- the architecture of active pocket of enzyme mPHP coordinates with two metal ions, substrate binding structure, structre comparisons, overview; Mycobacterium tuberculosis [Zhang 2019]
- the deduced amino acid sequences of OpdD show a potential serine hydrolase motif such as G-H-S116-Q-G; Latilactobacillus sakei [Haque 2018]

Enzyme: EC 3.1.8.1: aryldialkylphosphatase.

References:
[Mackness 1988] Mackness, M.I.; Walker, C.H. Multiple forms of sheep serum A-esterase activity associated with the high-density lipoprotein (1988), Biochem. J., 250, 539-545.
[Gan 1991] Gan, K.N.; Smolen, A.; Eckerson, H.W.; La Du, B.N. Purification of human serum paraoxonase/arylesterase. Evidence for one esterase catalyzing both activities (1991), Drug Metab. Dispos., 19, 100-106.
[Huang 1994] Huang, Y.S.; Woods, L.; Sultatos, L.G. Solubilization and purification of A-esterase from mouse hepatic microsomes (1994), Biochem. Pharmacol., 48, 1273-1280.
[Furlong 1991] Furlong, C.E.; Richter, R.J.; Chapline, C.; Crabb, J.W. Purification of rabbit and human serum paraoxonase (1991), Biochemistry, 30, 10133-10140.
[Mackness 1991] Mackness, M.I.; Arrol, S.; Durrington, P.N. Substrate specificity of human serum paraoxonase (1991), Biochem. Soc. Trans., 19, 304S.
[Rodrigo 1997] Rodrigo, L.; Gil, F.; Hernandez, A.F.; Marina, A.; Vazquez, J.; Pla, A. Purification and characterization of paraoxon hydrolase from rat liver (1997), Biochem. J., 321, 595-601.
[Devorshak 2001] Devorshak, C.; Roe, R.M. Purification and characterization of a phosphoric triester hydrolase from the tufted apple bud moth, Platynota idaeusalis (Walker) (2001), J. Biochem. Mol. Toxicol., 15, 55-65.
[Mulbry 2000] Mulbry, W. Characterization of a novel organophosphorus hydrolase from Nocardiodes simplex NRRL B-24074 (2000), Microbiol. Res., 154, 285-288.
[Cho 2004] Cho, C.M.; Mulchandani, A.; Chen, W. Altering the substrate specificity of organophosphorus hydrolase for enhanced hydrolysis of chlorpyrifos (2004), Appl. Environ. Microbiol., 70, 4681-4685.
[Sinan 2006a] Sinan, S.; Kockar, F.; Gencer, N.; Yildirim, H.; Arslan, O. Amphenicol and macrolide derived antibiotics inhibit paraoxonase enzyme activity in human serum and human hepatoma cells (HepG2) in vitro (2006), Biochemistry (Moscow), 71, 46-50.
[Liu 2004] Liu, Y.H.; Liu, Y.; Chen, Z.S.; Lian, J.; Huang, X.; Chung, Y.C. Purification and characterization of a novel organophosphorus pesticide hydrolase from Penicillium lilacinum BP303 (2004), Enzyme Microb. Technol., 34, 297-303.
[Draganov 2005] Draganov, D.I.; Teiber, J.F.; Speelman, A.; Osawa, Y.; Sunahara, R.; La Du, B.N. Human paraoxonases (PON1, PON2, and PON3) are lactonases with overlapping and distinct substrate specificities (2005), J. Lipid Res., 46, 1239-1247.
[Briseno-Roa 2006] Briseno-Roa, L.; Hill, J.; Notman, S.; Sellers, D.; Smith, A.P.; Timperley, C.M.; Wetherell, J.; Williams, N.H.; Williams, G.R.; Fersht, A.R.; Griffiths, A.D. Analogues with fluorescent leaving groups for screening and selection of enzymes that efficiently hydrolyze organophosphorus nerve agents (2006), J. Med. Chem., 49, 246-255.
[Fu 2004] Fu, G.; Cui, Z.; Huang, T.; Li, S. Expression, purification, and characterization of a novel methyl parathion hydrolase (2004), Protein Expr. Purif., 36, 170-176.
[Saruhan 2007] Saruhan, E.; Olgun, A.; Oztuerk, K.; Akman, S.; Erbil, M.K. Age-related paraoxonase activity changes in Turkish population (2007), Ann. N. Y. Acad. Sci., 1100, 218-222.
[Jackson 2006] Jackson, C.J.; Carr, P.D.; Kim, H.K.; Liu, J.W.; Herrald, P.; Mitic, N.; Schenk, G.; Smith, C.A.; Ollis, D.L. Anomalous scattering analysis of Agrobacterium radiobacter phosphotriesterase: the prominent role of iron in the heterobinuclear active site (2006), Biochem. J., 397, 501-508.
[Sinan 2006b] Sinan, S.; Kockar, F.; Arslan, O. Novel purification strategy for human PON1 and inhibition of the activity by cephalosporin and aminoglikozide derived antibiotics (2006), Biochimie, 88, 565-574.
[Merone 2005] Merone, L.; Mandrich, L.; Rossi, M.; Manco, G. A thermostable phosphotriesterase from the archaeon Sulfolobus solfataricus: cloning, overexpression and properties (2005), Extremophiles, 9, 297-305.
[Gaidukov 2007] Gaidukov, L.; Tawfik, D.S. The development of human sera tests for HDL-bound serum PON1 and its lipolactonase activity (2007), J. Lipid Res., 48, 1637-1646.
[Kanamori-Kataoka 2009] Kanamori-Kataoka, M.; Seto, Y. Paraoxonase activity against nerve gases measured by capillary electrophoresis and characterization of human serum paraoxonase (PON1) polymorphism in the coding region (Q192R) (2009), Anal. Biochem., 385, 94-100.
[Pasca 2010] Pasca, S.P.; Dronca, E.; Nemes, B.; Kaucsar, T.; Endreffy, E.; Iftene, F.; Benga, I.; Cornean, R.; Dronca, M. Paraoxonase 1 activities and polymorphisms in autism spectrum disorders (2010), J. Cell. Mol. Med., 14, 600-607.
[Stevens 2008] Stevens, R.C.; Suzuki, S.M.; Cole, T.B.; Park, S.S.; Richter, R.J.; Furlong, C.E. Engineered recombinant human paraoxonase 1 (rHuPON1) purified from Escherichia coli protects against organophosphate poisoning (2008), Proc. Natl. Acad. Sci. USA, 105, 12780-12784.
[Nguyen 2009] Nguyen, S.D.; Hung, N.D.; Cheon-Ho, P.; Ree, K.M.; Dai-Eun, S. Oxidative inactivation of lactonase activity of purified human paraoxonase 1 (PON1) (2009), Biochim. Biophys. Acta, 1790, 155-160.
[Samra 2010] Samra, Z.Q.; Shabir, S.; Rehmat, Z.; Zaman, M.; Nazir, A.; Dar, N.; Athar, M.A. Synthesis of cholesterol-conjugated magnetic nanoparticles for purification of human paraoxonase 1 (2010), Appl. Biochem. Biotechnol., 162, 671-686.
[Ashani 2010] Ashani, Y.; Gupta, R.D.; Goldsmith, M.; Silman, I.; Sussman, J.L.; Tawfik, D.S.; Leader, H. Stereo-specific synthesis of analogs of nerve agents and their utilization for selection and characterization of paraoxonase (PON1) catalytic scavengers (2010), Chem. Biol. Interact., 187, 362-369.
[Gencer 2009] Gencer, N.; Arslan, O. Purification human PON1Q192 and PON1R192 isoenzymes by hydrophobic interaction chromatography and investigation of the inhibition by metals (2009), J. Chromatogr. B, 877, 134-140.
[Ekinci 2009] Ekinci, D.; Beydemir, S. Effect of some analgesics on paraoxonase-1 purified from human serum (2009), J. Enzyme Inhib. Med. Chem., 24, 1034-1039.
[Tsai 2010] Tsai, P.C.; Bigley, A.; Li, Y.; Ghanem, E.; Cadieux, C.L.; Kasten, S.A.; Reeves, T.E.; Cerasoli, D.M.; Raushel, F.M. Stereoselective hydrolysis of organophosphate nerve agents by the bacterial phosphotriesterase (2010), Biochemistry, 49, 7978-7987.
[Schofield 2010] Schofield, D.A.; Dinovo, A.A. Generation of a mutagenized organophosphorus hydrolase for the biodegradation of the organophosphate pesticides malathion and demeton-S (2010), J. Appl. Microbiol., 109, 548-557.
[Bayrak 2011] Bayrak, A.; Bayrak, T.; Demirpence, E.; Kilinc, K. Differential hydrolysis of homocysteine thiolactone by purified human serum (192)Q and (192)R PON1 isoenzymes (2011), J. Chromatogr. B, 879, 49-55.
[Sayin 2012] Sayin, D.; Cakir, D.T.; Gencer, N.; Arslan, O. Effects of some metals on paraoxonase activity from shark Scyliorhinus canicula (2012), J. Enzyme Inhib. Med. Chem., 27, 595-598.
[Arslan 2012] Arslan, M.; Gencer, N.; Arslan, O.; Guler, O.O. In vitro efficacy of some cattle drugs on bovine serum paraoxonase 1 (PON1) activity (2012), J. Enzyme Inhib. Med. Chem., 27, 72272-9.
[Lu 2010] Lu, H.; Wheeldon, I.; Banta, S. Catalytic biomaterials: Engineering organophosphate hydrolase to form self-assembling enzymatic hydrogels (2010), Protein Eng. Des. Sel., 23, 559-566.
[Valiyaveettil 2011b] Valiyaveettil, M.; Alamneh, Y.; Biggemann, L.; Soojhawon, I.; Farag, H.A.; Agrawal, P.; Doctor, B.P.; Nambiar, M.P. In vitro efficacy of paraoxonase 1 from multiple sources against various organophosphates (2011), Toxicol. In Vitro, 25, 905-913.
[Merone 2010] Merone, L.; Mandrich, L.; Porzio, E.; Rossi, M.; Müller, S.; Reiter, G.; Worek, F.; Manco, G. Improving the promiscuous nerve agent hydrolase activity of a thermostable archaeal lactonase (2010), Bioresour. Technol., 101, 9204-9212.
[Porzio 2013] Porzio, E.; Di, Gennaro, S.; Palma, A.; Manco, G. Mn2+ modulates the kinetic properties of an archaeal member of the PLL family (2013), Chem. Biol. Interact., 203, 251-256.
[Hiblot 2012a] Hiblot, J.; Gotthard, G.; Chabriere, E.; Elias, M. Structural and enzymatic characterization of the lactonase SisLac from Sulfolobus islandicus (2012), PLoS One, 7, e47028.
[Erzengin 2014] Erzengin, M.; Demir, D.; Arslan, M.; Sinan, S. Purification and characterization of paraoxonase 1 (PON1) from Swiss Black, Holstein, and Montofon bovines (2014), Appl. Biochem. Biotechnol., 173, 1597-1606.
[Bajaj 2014] Bajaj, P.; Aggarwal, G.; Tripathy, R.K.; Pande, A.H. Interplay between amino acid residues at positions 192 and 115 in modulating hydrolytic activities of human paraoxonase 1 (2014), Biochimie, 105, 202-210.
[Dedeoglu 2014] Dedeoglu, N.; Arslan, M.; Erzengin, M. Purification of Holstein bull semen paraoxonase 1 (PON1) by hydrophobic interaction chromatography and investigation of its inhibition kinetics by heavy metals (2014), Biol. Trace Elem. Res., 158, 29-35.
[Restaino 2017] Restaino, O.F.; Borzacchiello, M.G.; Scognamiglio, I.; Porzio, E.; Manco, G., Fedele, L., Donatiello, C., De Rosa, M.; Schiraldi, C. Boosted large-scale production and purification of a thermostable archaeal phosphotriesterase-like lactonase for organophosphate decontamination (2017), J. Ind. Microbiol. Biotechnol., 44, 363-375.
[Tripathy 2017] Tripathy, R.K.; Aggarwal, G.; Bajaj, P.; Kathuria, D.; Bharatam, P.V.; Pande, A.H. Towards understanding the catalytic mechanism of human paraoxonase 1 experimental and in silico mutagenesis studies (2017), Appl. Biochem. Biotechnol., 182, 1642-1662 .
[Haque 2018] Haque, M.; Hong, S.; Hwang, C.; Kim, S.; Cho, K. Cloning of an organophosphorus hydrolase (opdD) gene of Lactobacillus sakei WCP904 isolated from chlorpyrifos-impregnated kimchi and hydrolysis activities of its gene product for organophosphorus pesticides (2018), Appl. Biol. Chem., 61, 643-651 .
[Zhang 2019] Zhang, L.; Wang, H.; Liu, X.; Zhou, W.; Rao, Z. The crystal structure of the phosphotriesterase from M. tuberculosis, another member of phosphotriesterase-like lactonase family (2019), Biochem. Biophys. Res. Commun., 510, 224-229 .
[Bigley 2015] Bigley, A.N.; Mabanglo, M.F.; Harvey, S.P.; Raushel, F.M. Variants of phosphotriesterase for the enhanced detoxification of the chemical warfare agent VR (2015), Biochemistry, 54, 5502-5512 .
[Mabbitt 2016] Mabbitt, P.D.; Correy, G.J.; Meirelles, T.; Fraser, N.J.; Coote, M.L.; Jackson, C.J. Conformational disorganization within the active site of a recently evolved organophosphate hydrolase limits its catalytic efficiency (2016), Biochemistry, 55, 1408-1417 .
[Bigley 2018] Bigley, A.N.; Narindoshvili, T.; Xiang, D.F.; Raushel, F.M. Multiple reaction products from the hydrolysis of chiral and prochiral organophosphate substrates by the phosphotriesterase from Sphingobium sp. TCM1 (2018), Biochemistry, 57, 1842-1846 .
[Bigley 2019] Bigley, A.N.; Xiang, D.F.; Narindoshvili, T.; Burgert, C.W.; Hengge, A.C.; Raushel, F.M. Transition State Analysis of the Reaction Catalyzed by the Phosphotriesterase from Sphingobium sp. TCM1 (2019), Biochemistry, 58, 1246-1259 .
[Del Giudice 2016] Del Giudice, I.; Coppolecchia, R.; Merone, L.; Porzio, E.; Carusone, T.M.; Mandrich, L.; Worek, F.; Manco, G. An efficient thermostable organophosphate hydrolase and its application in pesticide decontamination (2016), Biotechnol. Bioeng., 113, 724-734 .
[Restaino 2018] Restaino, O.F.; Borzacchiello, M.G.; Scognamiglio, I.; Fedele, L.; Alfano, A.; Porzio, E.; Manco, G.; De Rosa, M.; Schiraldi, C. High yield production and purification of two recombinant thermostable phosphotriesterase-like lactonases from Sulfolobus acidocaldarius and Sulfolobus solfataricus useful as bioremediation tools and bioscavengers (2018), BMC Biotechnol., 18, 18 .
[Ashani 2016] Ashani, Y.; Leader, H.; Aggarwal, N.; Silman, I.; Worek, F.; Sussman, J.L.; Goldsmith, M. Invitro evaluation of the catalytic activity of paraoxonases and phosphotriesterases predicts the enzyme circulatory levels required for invivo protection against organophosphate intoxications (2016), Chem. Biol. Interact., 259, 252-256 .
[Gudla 2019] Gudla, R.; Konduru, G.V.; Adimurty, N.H.; Siddavattam, D. Organophosphate hydrolase interacts with Ton components and is targeted to the membrane only in the presence of the ExbB/ExbD complex (2019), FEBS Lett., 593, 581-593 .
[Blaha-Nelson 2017] Blaha-Nelson, D.; Krueger, D.M.; Szeler, K.; Ben-David, M.; Kamerlin, S.C. Active site hydrophobicity and the convergent evolution of paraoxonase activity in structurally divergent enzymes the case of serum paraoxonase 1 (2017), J. Am. Chem. Soc., 139, 1155-1167 .
[Parthasarathy 2016] Parthasarathy, S.; Parapatla, H.; Nandavaram, A.; Palmer, T.; Siddavattam, D. Organophosphate hydrolase is a lipoprotein and interacts with Pi-specific transport system to facilitate growth of Brevundimonas diminuta using OP insecticide as source of Phosphate (2016), J. Biol. Chem., 291, 7774-7785 .
[Farnoosh 2016] Farnoosh, G.; Khajeh, K.; Latifi, A.M.; Aghamollaei, H. Engineering and introduction of de novo disulphide bridges in organophosphorus hydrolase enzyme for thermostability improvement (2016), J. Biosci., 41, 577-588 .
[Aggarwal 2016] Aggarwal, G.; Prajapati, R.; Tripathy, R.K.; Bajaj, P.; Iyengar, A.R.; Sangamwar, A.T.; Pande, A.H. Toward understanding the catalytic mechanism of human paraoxonase 1 site-specific mutagenesis at position 192 (2016), PLoS ONE, 11, e0147999 .
[Yun 2017] Yun, H.; Yu, J.; Kim, S.; Lee, N.; Lee, J.; Lee, S.; Kim, N.D.; Yu, C.; Rho, J. Expression and purification of biologically active recombinant human paraoxonase 1 from a Drosophila S2 stable cell line (2017), Protein Expr. Purif., 131, 34-41 .
[Jacquet 2017] Jacquet, P.; Hiblot, J.; Daude, D.; Bergonzi, C.; Gotthard, G.; Armstrong, N.; Chabriere, E.; Elias, M. Rational engineering of a native hyperthermostable lactonase into a broad spectrum phosphotriesterase (2017), Sci. Rep., 7, 16745 .